Relations of Homo sapiens G6PC1 in PathBank, through Pathway Commons
These relations were computed from reaction records, so a cited paper may support only one of the underlying steps.

G6PC1 catalyses a step that follows the step catalysed by MAT2A; MAT2B; PYGL; SLC2A2; SLC2A4; TREH.
G6PC1 catalyses a step that precedes the step catalysed by ISYNA1; SLC2A2.